Organism: Mus musculus
Assembly: Heterodimer

Components:
calcium(2+) (CHEBI:29108), 8 copies
F9 processed chain (Coagulation factor IX, UniProt P16294-PRO_0000027762), 1 copy
F9 processed chain (Coagulation factor IX, UniProt P16294-PRO_0000027764), 1 copy

EC: 3.4.21.22
Evidence: biological system reconstruction evidence based on inference from background scientific knowledge used in manual assertion (ECO:0005547)
References: PMID 26707513, PMID 31672340, PMID 2248955, PMID 2040636, PMID 6425296, PMID 8632006, PMID 7606779, PMID 2592373, PMID 12524220

Complex: Coagulation factor IXa complex
Complex Portal accession: CPX-5101
Also called: Blood clotting factor IX complex; Coagulation factor 9 complex; Blood clotting factor 9 complex; Christmas factor complex; Plasma thromboplastin component complex; PTC complex; FIX complex

Part of the intrinsic blood coagulation pathway (contact activation pathway). When bound to factor VIIIa (Q06194) forms the intrinsic tenase complex that cleaves Arg-|-Ile bonds of factor X (O88947) by limited proteolysis to form active factor X (factor Xa) in the presence of vitamin K, Ca2+ ions, phospholipids and factor VII (P70375). The coagulation pathway is terminated when fibrinogen is cleaved to fibrin which in turn polymerizes to produce a clot. Its zymogen form is activated by selective cleavage of Arg-|-Ala and Arg-|-Val bonds by limited proteolysis by factor XI (Q91Y47) to form active factor IXa. Factor VIIa-TF complex (CPX-279) also contributes to its activation.

Properties: Calcium binds to the gamma-carboxyglutamic acid (Gla) residues in the Gla domain. Calcium can also bind, with stronger affinity, to another site beyond the Gla domain. Under physiological ion concentrations, Ca2+ is displaced by Mg2+ from some of the gammaglutamate residues in the N-terminal Gla domain. This leads to a subtle conformation change that may affect the interaction with its binding protein.

Gene Ontology: protein-containing complex (GO:0032991); zymogen activation (GO:0031638); blood coagulation, intrinsic pathway (GO:0007597); membrane (GO:0016020)